Organism: Homo sapiens
Source: miRTarBase
Content: experimentally tested microRNA to target interactions; genes are those of the organism named

Weak evidence from HITS-CLIP, PMID 19536157 (2):
IPPK, CKMT1A

Weak evidence from HITS-CLIP, PMID 23313552 (3):
TFRC, ATXN7L3B, USP15

Weak evidence from HITS-CLIP, PMID 23706177 (1):
- COX6B1 (cytochrome c oxidase subunit 6B1)

Weak evidence from HITS-CLIP, PMID 23824327 (38):
CFAP97D1, PPY, SLC16A1, TMX4, RTTN, ACTR1A, ZNF548, CCDC142, KLHL12, AK1, SNAP29, KIAA0319L, FADS1, FSD2, DCTN6, BIVM, FASTKD4, UBE2V2, PLEKHM3, RBBP4, PXMP4, PGPEP1, GDE1, ICOSLG, ZNF573,
C1orf50, SLC35F6, SLFN5, ZNF285, PPP1R16B, THAP1, PSMB2, HYCC2, SLC25A16, ANKRD9, ZNF440, EMCN, PYCR3

Weak evidence from HITS-CLIP, PMID 24906430 (1):
- DBT (dihydrolipoamide branched chain transacylase E2)

Weak evidence from HITS-CLIP, PMID 27418678 (24):
- APOA1 (apolipoprotein A1)
- CALCOCO2 (calcium binding and coiled-coil domain 2)
- CEP43 (centrosomal protein 43)
- CKAP2L (cytoskeleton associated protein 2L)
- CRPPA (CDP-L-ribitol pyrophosphorylase A)
- ELMOD1 (ELMO domain containing 1)
- EPB42 (erythrocyte membrane protein band 4.2)
- FFAR2 (free fatty acid receptor 2)
- GFPT1 (glutamine--fructose-6-phosphate transaminase 1)
- GP2 (glycoprotein 2)
- HSPA4L (heat shock protein family A (Hsp70) member 4 like)
- KPNA4 (karyopherin subunit alpha 4)
- LAX1 (lymphocyte transmembrane adaptor 1)
- MOG (myelin oligodendrocyte glycoprotein)
- MYO10 (myosin X)
- PIGM (phosphatidylinositol glycan anchor biosynthesis class M)
- RND2 (Rho family GTPase 2)
- RNF149 (ring finger protein 149)
- SERTAD2 (SERTA domain containing 2)
- SF3A1 (splicing factor 3a subunit 1)
- SRCAP (Snf2 related CREBBP activator protein)
- ST18 (ST18 C2H2C-type zinc finger transcription factor)
- YIPF4 (Yip1 domain family member 4)
- YY1 (YY1 transcription factor)

Weak evidence from PAR-CLIP, PMID 20371350 (3):
PLD5, FLVCR1, SSBP4

Weak evidence from PAR-CLIP, PMID 21572407 (1):
- BTF3L4 (basic transcription factor 3 like 4)

Weak evidence from PAR-CLIP, PMID 22012620 (5):
EFNB2 ESCO2 PAX7 VXN ZNF485

Weak evidence from PAR-CLIP, PMID 22100165 (12):
- AQR (aquarius intron-binding spliceosomal factor)
- HSBP1 (heat shock factor binding protein 1)
- LUZP1 (leucine zipper protein 1)
- METRN (meteorin, glial cell differentiation regulator)
- MIR9-1HG (MIR9-1 host gene)
- SEPHS1 (selenophosphate synthetase 1)
- SERAC1 (serine active site containing 1)
- SLC71A3P (solute carrier family 71 member 3, pseudogene)
- ST6GAL1 (ST6 beta-galactoside alpha-2,6-sialyltransferase 1)
- TLCD5 (TLC domain containing 5)
- TMEM50A (transmembrane protein 50A)
- VNN1 (vanin 1)

Weak evidence from PAR-CLIP, PMID 22291592 (1):
NAV1

Weak evidence from PAR-CLIP, PMID 23446348 (3):
WEE1, DUSP5, USP42

Weak evidence from PAR-CLIP, PMID 23592263 (5):
KANSL1, PHF5A, SHMT2, APH1A, PTPRB

Weak evidence from PAR-CLIP, PMID 26701625 (5):
CBX8, MYO1C, PIK3R1, RBM20, TMEM51

Weak evidence from PAR-CLIP, PMID 27292025 (3):
ZYG11B DNAJB4 INIP

microRNA: hsa-miR-924
